Organism: Arabidopsis thaliana
Source: AraCyc PMN 17

Steps:
1. 2 ATP + L-glutamine + hydrogen carbonate + H2O => L-glutamate + carbamoyl phosphate + 2 ADP + phosphate + 2 H+ (EC 6.3.5.5)
   no enzyme is linked to this step in the database
2. L-aspartate + carbamoyl phosphate => H+ + N-carbamoyl-L-aspartate + phosphate (EC 2.1.3.2)
   enzyme: aspartate carbamoyltransferase, encoded by AT3G20330; evidence: PMID 8041358. Note: The cDNA encoding aspartate carbamoyltransferase in Arabidopsis thaliana has been isolated and partly functionally characterized. Its molecular function of N-carbamoyl-L-aspartate from aspartate and carbamoyl-phosphate has been demonstrated by functionally complementing a auxotrophic yeast mutant deficient in the aspartate carbamoyltransferase activity [PMID 8041358].
3. H+ + N-carbamoyl-L-aspartate <=> (S)-dihydroorotate + H2O (EC 3.5.2.3)
   enzyme: dihydroorotase, encoded by AT4G22930; evidence: PMID 12369616. Note: Dihydroorotase is an enzyme involved in pyrimidine biosynthesis. The activity of this enzyme from Arabidopsis has been demonstrated through functional complementation of an E.coli pyrC mutant, and through direct measurement of dihydroorotase activity in pyrC mutants expressing this enzyme [PMID 12369616].
4. an electron-transfer quinone + (S)-dihydroorotate [in] => an electron-transfer quinol + orotate [in] (EC 1.3.5.2)
   enzyme: dihydroorotate dehydrogenase, encoded by AT5G23300; evidence: PMID 12372626, 1303803. Note: The cDNA encoding dihydroorotic dehydrogenase has been identified in and partly characterized from Arabidopsis thaliana. The molecular function of oxidizing dihydroorotate to form orotate has been demonstrated by functional complementation of an auxotrophic yeast mutant deficient in this activity [PMID 1303803]. In addition, the purified recombinant protein expressed in E. coli was shown to carry out the oxidation however the endogenous electron acceptor has not yet been established. The characterization of dihydroorotic dehydrogenase in Arabidopsis revealed significant differences to their animal counterpart protein as specific inhibitors working in animals have no effects in the plant enzyme [PMID 12372626].
5. 5-phospho-α-D-ribose 1-pyrophosphate + orotate <=> orotidine 5'-phosphate + pyrophosphate (EC 2.4.2.10)
   enzyme: UMP synthase (orotate phosphoribosyltransferase), encoded by AT3G54470; evidence: PMID 8041358. Note: The cDNA encoding the bi-functional UMP synthase expressing orotate phosphoribosyltransferase and orotidine-5'-phosphate decarboxylase activity catalyzing the fifth and sixth step in the de novo pyrimidine ribonucleotide biosynthesis has been isolated and partly functionally characterized in Arabidopsis thaliana. Its molecular function(s) of both forming orotidine-5'-monophosphate (OMP) using PRPP and decarboxylating OMP to UMP in the final step has been demonstrated by functionally complementing auxotrophic yeast mutants deficient in both activities [PMID 8041358].
6. orotidine 5'-phosphate + H+ => UMP + CO2 (EC 4.1.1.23)
   enzyme: UMP synthase (orotidine-5'-phosphate decarboxylase activity), encoded by AT3G54470; evidence: PMID 8041358. Note: The cDNA encoding the bi-functional UMP synthase expressing orotate phosphoribosyltransferase and orotidine-5'-phosphate decarboxylase activity catalyzing the fifth and sixth step in the de novo pyrimidine ribonucleotide biosynthesis has been isolated and partly functionally characterized in Arabidopsis thaliana. Its molecular function(s) of both forming orotidine-5'-monophosphate (OMP) using PRPP and decarboxylating OMP to UMP in the final step has been demonstrated by functionally complementing auxotrophic yeast mutants deficient in both activities [PMID 8041358].
7. ATP + UMP => ADP + UDP (EC 2.7.4.22, 2.7.4.14)
   enzyme: UMP kinase, encoded by AT5G26667; inhibited by P1,P5-bis(5'-adenosyl) pentaphosphate (competitive); evidence: PMID 9576794, 9784243. Note: The cDNA encoding a UMP/CMP kinase catalyzing the phosphorylation of uridine-5'-monophosphate (UMP) to form uridine-5'-diphosphate (UDP) was isolated from Arabidopsis thaliana. The enzyme expressed a comparable activity towards cytidine-5'-monophosphate (CMP) to form the corresponding diphosphate (CDP) and was therefore named UMP/CMP kinase. The data obtained fit a random Bi-Bi reaction mechanism. The molecular function was confirmed twofold, first by functional complementation of a UMP/CMP kinase deficient yeast mutant and second by characterization of the recombinant protein expressed in and purified from E. coli [PMID 9576794]. Site-directed mutagenesis demonstrated the importance of the characteristic glycine-rich sequence GGPG(S/A)GK for ATP binding and enzyme catalysis [PMID 9784243].
   enzyme: UMP kinase, encoded by AT3G60180, AT3G18680, AT4G25280, AT3G10030, AT3G60961
8. ATP + UDP => ADP + UTP (EC 2.7.4.6)
   enzyme: UDP kinase, encoded by AT4G09320.1
   enzyme: nucleoside-diphosphate kinase, encoded by AT5G63310; evidence: PMID 15465053, 15561724, 12506203, 15927941. Note: The cDNA encoding nucleoside diphosphate kinase 2 (AtNDK-2) was identified from Arabidopsis thaliana and recombinant expressed in E. coli. The molecular function of catalyzing the exchange transfer of a γ-phosphoryl group from a nucleoside triphosphate to a nucleoside diphosphate was confirmed with purified recombinant protein and the structure and mode of action demonstrated in the crystallized protein [PMID 15465053]. AtNDK-2 has been shown to be involved in the phytochrome mediated growth and developmental processes by interacting with the C-terminal domain of phytochrome A (PhyA) [PMID 15561724]. In addition AtNDK-2 takes part in cellular redox regulation by interacting with activated mitogen-activated protein kinases (MAPKs) conferring tolerance to environmental stresses such as reactive oxygen species (ROS) accumulation [PMID 12506203]. Furthermore, AtNDK-2 has been reported to be involved in auxin-regulated processes, particularly through the mediation of polar auxin transport [PMID 15927941].
9. ATP + UTP + L-glutamine + H2O => 2 H+ + ADP + phosphate + CTP + L-glutamate (EC 6.3.4.2)
   enzyme: CTP synthase (glutamine hydrolyzing), encoded by AT3G12670, AT1G30820, AT4G02120, AT2G34890, AT4G20320

Genes (23): PYRB, PYR4, PYRD, AT3G54470, PYR6, AT3G60180, AT3G18680, AT4G25280, AT3G10030, AT3G60961, NDPK1, NDPK2, emb2742, AT1G30820, AT4G02120, AT2G34890, AT4G20320, CARB, CARA, AT4G23900, AT1G17410, AT4G23895, NDPK3

This is the pathway superpathway of pyrimidine ribonucleotides de novo biosynthesis

Identifier: PWY0-162
Pathway class: Pyrimidine Ribonucleotide De Novo Biosynthesis
Part of: superpathway of pyrimidine deoxyribonucleotides de novo biosynthesis
Sub-pathways: UTP and CTP de novo biosynthesis; UMP biosynthesis I
Linked pathways: CTP -> UTP and CTP dephosphorylation I -> pyrimidine deoxyribonucleotides de novo biosynthesis I; L-aspartate -> L-aspartate biosynthesis; L-glutamine -> L-glutamine biosynthesis I
